Organism: Homo sapiens
Source: DisGeNet, disease

Members (6):
ANKS6, GLIS2, MAPKBP1, NPHP1, NPHP4, WDR19

Category: Nephronophthisis, familial juvenile